Type: protein
Organism: Homo sapiens

Curated causal relations that act on it:
- SOX6 (Transcription factor SOX-6) increases the expression of [this protein] by transcriptional regulation (indirect).
  Evidence (PMID 26893351; Homo sapiens, mesenchymal stem cell): We found that SOX6 regulates adipogenesis in vertebrate species by activating adipogenic regulators including PPARγ, C/EBPα and [this protein].

Regulated entity: MEST
Identifier: Q5EB52
Protein name: Mesoderm-specific transcript homolog protein